nitrofen
Danio rerio, Comparative Toxicogenomics Database, MeSH C007350

Interactions in context:
- nitrofen inhibits the reaction [[6-fluorotestosterone co-treated with Norgestrel] binds to and results in increased activity of AR protein] (PMID 33049310)
- nitrofen binds to and results in increased activity of ESR1 protein (PMID 33049310)
- nitrofen binds to and results in increased activity of ESR2B protein (PMID 33049310)
